# pseudolysin
EC 3.4.24.26
Class: Hydrolases > Acting on peptide bonds (peptidases) > Metalloendopeptidases
Also called: Pseudomonas elastase; Pseudomonas aeruginosa neutral metalloproteinase

Reaction:
  Hydrolysis of proteins including elastin, collagen types III and IV, fibronectin and immunoglobulin A, generally with bulky hydrophobic group at P1'. Insulin B chain cleavage pattern identical to that of thermolysin, but specificity differs in other respects

Comment:
  In peptidase family M4 (thermolysin family). From the pathogenic bacteria Pseudomonas aeruginosa and Legionella pneumophila, and causes tissue damage.

Orthologs:
  pseudolysin (lasB, K01399)

History:
  EC 3.4.24.26 created 1972 as EC 3.4.24.4, part transferred 1992 to EC 3.4.24.26

References:
  Morihara K and Tsuzuki H. Pseudomonas aeruginosa elastase: affinity chromatography and some properties as a metallo-neutral proteinase. Agric Biol Chem 39:1123-1128 (1975)
  Nishino N and Powers JC. Pseudomonas aeruginosa elastase. Development of a new substrate, inhibitors, and an affinity ligand. J Biol Chem 255:3482-6 (1980) PMID:6767718
  Dreyfus LA and Iglewski BH. Purification and characterization of an extracellular protease of Legionella pneumophila. Infect Immun 51:736-43 (1986) PMID:3512431
  Bever RA and Iglewski BH. Molecular characterization and nucleotide sequence of the Pseudomonas aeruginosa elastase structural gene. J Bacteriol 170:4309-14 (1988) PMID:2842313
  Black WJ et al. Legionella pneumophila zinc metalloprotease is structurally and functionally homologous to Pseudomonas aeruginosa elastase. J Bacteriol 172:2608-13 (1990) PMID:2110146
